Organism: Ruegeria sp. (strain TM1040) (Silicibacter sp.)

Sub-pathway: D-alanine from L-alanine
Step 1 of 1: Alanine racemase, gene alr (TM1040_1779), UniProt Q1GFQ4, EC 5.1.1.1
  L-alanine = D-alanine [RHEA:20249]
  Cofactors: pyridoxal 5'-phosphate
  Function: Catalyzes the interconversion of L-alanine and D-alanine. May also act on other amino acids.
  Evidence for the pathway: by sequence model

Pathway: D-alanine biosynthesis (amino-acid biosynthesis) in Ruegeria sp. (strain TM1040) (Silicibacter sp.).
